# Actin filaments;Cytosol;Intermediate filaments
Organism: Homo sapiens
Source: HPA subcellular, main location

Members (2):
BICDL2, CRTAP